Signaling by NOTCH1 (SBML model, repository luiz-ladeira/reactome_to_celldesigner_converter) (part 1 of 2)

Publication: PMID 18296446, PMID 9819428, PMID 19524514, PMID 9462510, PMID 9315665, PMID 11006133, PMID 15574878, PMID 18043734, PMID 15824097, PMID 17003037, PMID 12530964, PMID 11740940, PMID 18077452, PMID 19726682, PMID 10882063, PMID 12354787, PMID 9244301, PMID 10206645, PMID 9620803, PMID 10879540, PMID 9694793, PMID 10713164, PMID 14980219, PMID 18374649, PMID 12050117, PMID 12391150, PMID 16530044, PMID 7566092, PMID 20972443, PMID 15107403, PMID 11044625, PMID 10964718, PMID 17114293, PMID 8687460, PMID 8649374, PMID 8001118, PMID 15546612, PMID 11461910, PMID 11585921, PMID 18094723, PMID 16256737, PMID 14567914, PMID 15965470, PMID 9590294, PMID 11226752, PMID 16284625, PMID 17028573, PMID 20418862, PMID 15652348, PMID 18237417, PMID 8313469, PMID 19567869, PMID 18628966
Annotated as: Reactome R-HSA-1980143, GO:0007219

NOTCH1 functions as both a transmembrane receptor presented on the cell surface and as a transcriptional regulator in the nucleus.NOTCH1 receptor presented on the plasma membrane is activated by a membrane bound ligand expressed in trans on the surface of a neighboring cell. In trans, ligand binding triggers proteolytic cleavage of NOTCH1 and results in release of the NOTCH1 intracellular domain, NICD1, into the cytosol.NICD1 translocates to the nucleus where it associates with RBPJ (also known as CSL or CBF) and mastermind-like (MAML) proteins (MAML1, MAML2 or MAML3; possibly also MAMLD1) to form NOTCH1 coactivator complex. NOTCH1 coactivator complex activates transcription of genes that possess RBPJ binding sites in their promoters.

Compartments: nucleoplasm GO:0005654; plasma membrane GO:0005886; cytosol GO:0005829; nuclear envelope GO:0005635; extracellular region GO:0005576

Species
- NOTCH1 Coactivator Complex:MYC Gene [nucleoplasm] [nucleoplasm]: symbol species_4396374; Reactome R-HSA-4396374. Derived from a Reactome Complex. Here is Reactomes nested structure for this complex: (Q92831, Q06330, Q92585, Q09472, Q92830, P46531, Q8IZL2, Q13573, ENSG00000136997, Q13495, Q92793, Q96JK9). Reactome uses a nested structure for complexes, which cannot be fully represented in SBML Level 3 Version 1 core
- NOTCH1 Coactivator Complex [nucleoplasm] [nucleoplasm]: symbol species_1604462; Reactome R-HSA-1604462; Reactome R-MMU-1604462; Reactome R-RNO-1604462; Reactome R-CFA-1604462; Reactome R-BTA-1604462; Reactome R-SSC-1604462; Reactome R-XTR-1604462; Reactome R-GGA-1604462. Derived from a Reactome Complex. Here is Reactomes nested structure for this complex: (Q92831, Q06330, Q92585, Q09472, Q92830, P46531, Q8IZL2, Q13573, Q13495, Q92793, Q96JK9). Reactome uses a nested structure for complexes, which cannot be fully represented in SBML Level 3 Version 1 core
- NICD1:NBEA [nucleoplasm] [nucleoplasm]: symbol species_9667653; Reactome R-HSA-9667653. Derived from a Reactome Complex. Here is Reactomes nested structure for this complex: (Q8NFP9, P46531). Reactome uses a nested structure for complexes, which cannot be fully represented in SBML Level 3 Version 1 core
- p-NICD1 [nucleoplasm] [nucleoplasm]: symbol species_1604444; Reactome R-HSA-1604444. Derived from a Reactome EntityWithAccessionedSequence. This is a protein
- NOTCH1:DLL/JAG [plasma membrane] [plasma membrane]: symbol species_1980055; Reactome R-HSA-1980055. Derived from a Reactome Complex. Here is Reactomes nested structure for this complex: (P78504, 2xP46531, Q9Y219, Q9NR61, O00548). Reactome uses a nested structure for complexes, which cannot be fully represented in SBML Level 3 Version 1 core
- DLK1 [plasma membrane] [plasma membrane]: symbol species_1604447; Reactome R-HSA-1604447. Derived from a Reactome EntityWithAccessionedSequence. This is a protein
- DLL/JAG [plasma membrane] [plasma membrane]: symbol species_157643; Reactome R-HSA-157643. Derived from a Reactome DefinedSet. This is a list of alternative entities, any of which can perform the given function
- NUMB [plasma membrane] [plasma membrane]: symbol species_443595; Reactome R-HSA-443595; Reactome R-MMU-443595; Reactome R-RNO-443595; Reactome R-CFA-443595; Reactome R-BTA-443595; Reactome R-SSC-443595; Reactome R-DRE-443595; Reactome R-XTR-443595. Derived from a Reactome EntityWithAccessionedSequence. This is a protein
- Ubiquitin ligase [cytosol] [cytosol]: symbol species_69593; Reactome R-HSA-69593. Derived from a Reactome GenomeEncodedEntity. A peptide or polynucleotide whose sequence is unknown and thus cannot be linked to external sequence databases or used for orthology inference
- HES5 [nucleoplasm] [nucleoplasm]: symbol species_1606739; Reactome R-HSA-1606739. Derived from a Reactome EntityWithAccessionedSequence. This is a protein
- NOTCH1 Coactivator Complex:HEY Genes [nucleoplasm] [nucleoplasm]: symbol species_4396384; Reactome R-HSA-4396384. Derived from a Reactome Complex. Here is Reactomes nested structure for this complex: (Q92831, Q06330, ENSG00000164683, Q09472, Q92830, P46531, Q8IZL2, Q13573, Q13495, Q92585, ENSG00000163909, ENSG00000135547, Q92793, Q96JK9). Reactome uses a nested structure for complexes, which cannot be fully represented in SBML Level 3 Version 1 core
- Ub-p-NICD1 [nucleoplasm] [nucleoplasm]: symbol species_1852621; Reactome R-HSA-1852621. Derived from a Reactome Complex. Here is Reactomes nested structure for this complex: (3xP0CG47, P62979, 9xP0CG48, P62987, P46531). Reactome uses a nested structure for complexes, which cannot be fully represented in SBML Level 3 Version 1 core
- NICD1:RBPJ:SNW1 [nucleoplasm] [nucleoplasm]: symbol species_1604460; Reactome R-HSA-1604460; Reactome R-MMU-1604460; Reactome R-RNO-1604460; Reactome R-CFA-1604460; Reactome R-BTA-1604460; Reactome R-SSC-1604460; Reactome R-XTR-1604460; Reactome R-GGA-1604460. Derived from a Reactome Complex. Here is Reactomes nested structure for this complex: (Q06330, P46531, Q13573). Reactome uses a nested structure for complexes, which cannot be fully represented in SBML Level 3 Version 1 core
- HES1:TLE [nucleoplasm] [nucleoplasm]: symbol species_1911448; Reactome R-HSA-1911448. Derived from a Reactome Complex. Here is Reactomes nested structure for this complex: (Q04727, Q04725, Q04726, Q04724, Q14469). Reactome uses a nested structure for complexes, which cannot be fully represented in SBML Level 3 Version 1 core
- MAML [nucleoplasm] [nucleoplasm]: symbol species_212357; Reactome R-HSA-212357; Reactome R-MMU-212357; Reactome R-RNO-212357; Reactome R-CFA-212357; Reactome R-BTA-212357; Reactome R-SSC-212357; Reactome R-XTR-212357; Reactome R-GGA-212357. Derived from a Reactome CandidateSet. A list of entities, one or more of which might perform the given function
- Ub [nucleoplasm] [nucleoplasm]: symbol species_68524; Reactome R-HSA-68524; Reactome R-MMU-68524; Reactome R-RNO-68524; Reactome R-CFA-68524; Reactome R-BTA-68524; Reactome R-SSC-68524; Reactome R-DRE-68524; Reactome R-XTR-68524. Derived from a Reactome DefinedSet. This is a list of alternative entities, any of which can perform the given function
- NBEA [nucleoplasm] [nucleoplasm]: symbol species_9667634; Reactome R-HSA-9667634. Derived from a Reactome EntityWithAccessionedSequence. This is a protein
- ADP [nucleoplasm] [nucleoplasm]: symbol species_113582; CHEBI:456216; Reactome R-ALL-113582. Derived from a Reactome SimpleEntity. This is a small compound
- NOTCH1 Coactivator Complex:CDK8:CCNC [nucleoplasm] [nucleoplasm]: symbol species_1604463; Reactome R-HSA-1604463. Derived from a Reactome Complex. Here is Reactomes nested structure for this complex: (Q92831, Q06330, Q92585, Q09472, Q92830, P46531, Q8IZL2, Q13573, P24863, Q13495, Q92793, Q96JK9, P49336). Reactome uses a nested structure for complexes, which cannot be fully represented in SBML Level 3 Version 1 core
- NICD1 [nucleoplasm] [nucleoplasm]: symbol species_157939; Reactome R-HSA-157939; Reactome R-MMU-157939; Reactome R-RNO-157939; Reactome R-CFA-157939; Reactome R-BTA-157939; Reactome R-SSC-157939; Reactome R-XTR-157939; Reactome R-GGA-157939. Derived from a Reactome EntityWithAccessionedSequence. This is a protein
- EP300 [nucleoplasm] [nucleoplasm]: symbol species_381325; Reactome R-HSA-381325; Reactome R-MMU-381325; Reactome R-RNO-381325; Reactome R-CFA-381325; Reactome R-BTA-381325; Reactome R-SSC-381325; Reactome R-DRE-381325; Reactome R-XTR-381325. Derived from a Reactome EntityWithAccessionedSequence. This is a protein
- DLL4:NOTCH1 [plasma membrane] [plasma membrane]: symbol species_1911559; Reactome R-HSA-1911559. Derived from a Reactome Complex. Here is Reactomes nested structure for this complex: (4xP46531, Q9NR61). Reactome uses a nested structure for complexes, which cannot be fully represented in SBML Level 3 Version 1 core
- NOTCH1:DTX [plasma membrane] [plasma membrane]: symbol species_1852570; Reactome R-HSA-1852570; Reactome R-MMU-1852570; Reactome R-XTR-1852570; Reactome R-GGA-1852570. Derived from a Reactome Complex. Here is Reactomes nested structure for this complex: (Q86Y01, 2xP46531, Q9Y2E6, Q86UW9). Reactome uses a nested structure for complexes, which cannot be fully represented in SBML Level 3 Version 1 core
- NICD1:HIF1A [nucleoplasm] [nucleoplasm]: symbol species_1911469; Reactome R-HSA-1911469. Derived from a Reactome Complex. Here is Reactomes nested structure for this complex: (Q16665, P46531). Reactome uses a nested structure for complexes, which cannot be fully represented in SBML Level 3 Version 1 core
- NOTCH1 [plasma membrane] [plasma membrane]: symbol species_157027; Reactome R-HSA-157027; Reactome R-MMU-157027; Reactome R-XTR-157027; Reactome R-GGA-157027. Derived from a Reactome Complex. Here is Reactomes nested structure for this complex: (2xP46531). Reactome uses a nested structure for complexes, which cannot be fully represented in SBML Level 3 Version 1 core
- RBPJ:NCOR corepressor complex [nucleoplasm] [nucleoplasm]: symbol species_350052; Reactome R-HSA-350052; Reactome R-MMU-350052; Reactome R-RNO-350052; Reactome R-CFA-350052; Reactome R-BTA-350052; Reactome R-SSC-350052; Reactome R-XTR-350052; Reactome R-GGA-350052. Derived from a Reactome Complex. Here is Reactomes nested structure for this complex: (Q06330, Q9UBN7, O60907, Q9Y618, Q92769, Q969S8, Q13573, O15379, Q13547, Q8WUI4, Q9BY41, Q9UQL6, P56524, O75376, Q96DB2, Q9BZK7, Q9UKV0). Reactome uses a nested structure for complexes, which cannot be fully represented in SBML Level 3 Version 1 core
- NOTCH1:NUMB:ITCH [plasma membrane] [plasma membrane]: symbol species_1604458; Reactome R-HSA-1604458. Derived from a Reactome Complex. Here is Reactomes nested structure for this complex: (Q96J02, 2xP46531, P49757). Reactome uses a nested structure for complexes, which cannot be fully represented in SBML Level 3 Version 1 core
- PCAF [nucleoplasm] [nucleoplasm]: symbol species_350078; Reactome R-HSA-350078; Reactome R-MMU-350078; Reactome R-RNO-350078; Reactome R-CFA-350078; Reactome R-BTA-350078; Reactome R-SSC-350078; Reactome R-XTR-350078; Reactome R-GGA-350078. Derived from a Reactome CandidateSet. A list of entities, one or more of which might perform the given function
- MYC gene [nucleoplasm] [nucleoplasm]: symbol species_2127254; Reactome R-HSA-2127254; Reactome R-BTA-2127254; Reactome R-DRE-2127254; Reactome R-XTR-2127254; Reactome R-GGA-2127254; Reactome R-DME-2127254; Reactome R-DDI-2127254; Reactome R-SPO-2127254. Derived from a Reactome EntityWithAccessionedSequence. This is a protein
- CNTN1:NOTCH1:DTX [plasma membrane] [plasma membrane]: symbol species_373658; Reactome R-HSA-373658. Derived from a Reactome Complex. Here is Reactomes nested structure for this complex: (Q86Y01, 2xP46531, Q12860, Q9Y2E6, Q86UW9). Reactome uses a nested structure for complexes, which cannot be fully represented in SBML Level 3 Version 1 core
- MYC [nucleoplasm] [nucleoplasm]: symbol species_188379; Reactome R-HSA-188379; Reactome R-MMU-9634436; Reactome R-RNO-188379; Reactome R-CFA-188379; Reactome R-BTA-188379; Reactome R-SSC-188379; Reactome R-DRE-188379; Reactome R-GGA-188379. Derived from a Reactome EntityWithAccessionedSequence. This is a protein
- DLL1 [plasma membrane] [plasma membrane]: symbol species_157089; Reactome R-HSA-157089. Derived from a Reactome EntityWithAccessionedSequence. This is a protein
- MIB/NEURL [cytosol] [cytosol]: symbol species_1911464; Reactome R-HSA-1911464. Derived from a Reactome CandidateSet. A list of entities, one or more of which might perform the given function
- JAG2:NOTCH1 [plasma membrane] [plasma membrane]: symbol species_157140; Reactome R-HSA-157140; Reactome R-MMU-157140; Reactome R-GGA-157140. Derived from a Reactome Complex. Here is Reactomes nested structure for this complex: (2xP46531, Q9Y219). Reactome uses a nested structure for complexes, which cannot be fully represented in SBML Level 3 Version 1 core
- p-NICD1:FBXW7:SKP1:CUL1:RBX1 [nucleoplasm] [nucleoplasm]: symbol species_1604468; Reactome R-HSA-1604468. Derived from a Reactome Complex. Here is Reactomes nested structure for this complex: (Q13616, Q969H0, P62877, P46531, P63208, Q969H0). Reactome uses a nested structure for complexes, which cannot be fully represented in SBML Level 3 Version 1 core
- HES1 [nucleoplasm] [nucleoplasm]: symbol species_210825; Reactome R-HSA-210825. Derived from a Reactome EntityWithAccessionedSequence. This is a protein
- Ub-DLL/JAG:NOTCH1 [plasma membrane] [plasma membrane]: symbol species_1911537; Reactome R-HSA-1911537. Derived from a Reactome Complex. Here is Reactomes nested structure for this complex: (P78504, 3xP0CG47, P62979, 9xP0CG48, P62987, 12xP46531, Q9Y219, Q9NR61, O00548). Reactome uses a nested structure for complexes, which cannot be fully represented in SBML Level 3 Version 1 core
- DTX [cytosol] [cytosol]: symbol species_1604454; Reactome R-HSA-1604454; Reactome R-MMU-1604454; Reactome R-RNO-1604454; Reactome R-CFA-1604454; Reactome R-BTA-1604454; Reactome R-SSC-1604454; Reactome R-DRE-1604454; Reactome R-XTR-1604454. Derived from a Reactome CandidateSet. A list of entities, one or more of which might perform the given function
- Ub-DLL/JAG:NOTCH1 fragment [plasma membrane] [plasma membrane]: symbol species_1911540; Reactome R-HSA-1911540. Derived from a Reactome Complex. Here is Reactomes nested structure for this complex: (P78504, 3xP0CG47, P62979, 9xP0CG48, P62987, 2xP46531, Q9Y219, Q9NR61, O00548). Reactome uses a nested structure for complexes, which cannot be fully represented in SBML Level 3 Version 1 core
- RBPJ:SNW1 [nucleoplasm] [nucleoplasm]: symbol species_1911412; Reactome R-HSA-1911412. Derived from a Reactome Complex. Here is Reactomes nested structure for this complex: (Q06330, Q13573). Reactome uses a nested structure for complexes, which cannot be fully represented in SBML Level 3 Version 1 core
- NBEA [cytosol] [cytosol]: symbol species_9667627; Reactome R-HSA-9667627. Derived from a Reactome EntityWithAccessionedSequence. This is a protein
- NEXT1 [plasma membrane] [plasma membrane]: symbol species_157200; Reactome R-HSA-157200. Derived from a Reactome EntityWithAccessionedSequence. This is a protein
- NOTCH1:DTX:ARRB [plasma membrane] [plasma membrane]: symbol species_1911487; Reactome R-HSA-1911487. Derived from a Reactome Complex. Here is Reactomes nested structure for this complex: (Q86Y01, P49407, P32121, 2xP46531, Q9Y2E6, Q86UW9). Reactome uses a nested structure for complexes, which cannot be fully represented in SBML Level 3 Version 1 core
- JAG2 [plasma membrane] [plasma membrane]: symbol species_157120; Reactome R-HSA-157120; Reactome R-MMU-157120; Reactome R-GGA-157120. Derived from a Reactome EntityWithAccessionedSequence. This is a protein
- ARRB [cytosol] [cytosol]: symbol species_1911410; Reactome R-HSA-1911410; Reactome R-MMU-1911410; Reactome R-RNO-1911410; Reactome R-CFA-1911410; Reactome R-BTA-1911410; Reactome R-SSC-1911410; Reactome R-DRE-264470; Reactome R-XTR-1911410. Derived from a Reactome DefinedSet. This is a list of alternative entities, any of which can perform the given function
- DNER [plasma membrane] [plasma membrane]: symbol species_1604557; Reactome R-HSA-1604557. Derived from a Reactome EntityWithAccessionedSequence. This is a protein
- NOTCH1 Coactivator Complex:HES5 Gene [nucleoplasm] [nucleoplasm]: symbol species_4396377; Reactome R-HSA-4396377. Derived from a Reactome Complex. Here is Reactomes nested structure for this complex: (Q92831, ENSG00000197921, Q06330, Q92585, Q09472, Q92830, P46531, Q8IZL2, Q13573, Q13495, Q92793, Q96JK9). Reactome uses a nested structure for complexes, which cannot be fully represented in SBML Level 3 Version 1 core
- Ub-NOTCH1:NUMB:ITCH [plasma membrane] [plasma membrane]: symbol species_1911544; Reactome R-HSA-1911544. Derived from a Reactome Complex. Here is Reactomes nested structure for this complex: (3xP0CG47, P62979, 9xP0CG48, Q96J02, P62987, 2xP46531, P49757). Reactome uses a nested structure for complexes, which cannot be fully represented in SBML Level 3 Version 1 core
- JAG1:NOTCH1 [plasma membrane] [plasma membrane]: symbol species_157008; Reactome R-HSA-157008. Derived from a Reactome Complex. Here is Reactomes nested structure for this complex: (P78504, 2xP46531). Reactome uses a nested structure for complexes, which cannot be fully represented in SBML Level 3 Version 1 core
- DLL1:NOTCH1 [plasma membrane] [plasma membrane]: symbol species_1911557; Reactome R-HSA-1911557. Derived from a Reactome Complex. Here is Reactomes nested structure for this complex: (4xP46531, O00548). Reactome uses a nested structure for complexes, which cannot be fully represented in SBML Level 3 Version 1 core
- JAG1 [plasma membrane] [plasma membrane]: symbol species_157098; Reactome R-HSA-157098; Reactome R-MMU-206002; Reactome R-RNO-157098; Reactome R-CFA-157098; Reactome R-BTA-157098; Reactome R-SSC-157098; Reactome R-DRE-157098; Reactome R-GGA-157098. Derived from a Reactome EntityWithAccessionedSequence. This is a protein
- CREBBP [nucleoplasm] [nucleoplasm]: symbol species_193545; Reactome R-HSA-193545; Reactome R-MMU-193545; Reactome R-RNO-193545; Reactome R-CFA-193545; Reactome R-BTA-193545; Reactome R-SSC-193545; Reactome R-XTR-193545; Reactome R-GGA-193545. Derived from a Reactome EntityWithAccessionedSequence. This is a protein
- HES5 gene [nucleoplasm] [nucleoplasm]: symbol species_2197557; Reactome R-HSA-2197557. Derived from a Reactome EntityWithAccessionedSequence. This is a protein
- NOTCH1(1721-1753) [plasma membrane] [plasma membrane]: symbol species_157656; Reactome R-HSA-157656. Derived from a Reactome EntityWithAccessionedSequence. This is a protein
- ADAM10/17:Zn2+ [plasma membrane] [plasma membrane]: symbol species_1852620; Reactome R-HSA-1852620; CHEBI:29105. Derived from a Reactome Complex. Here is Reactomes nested structure for this complex: (29105, O14672, P78536). Reactome uses a nested structure for complexes, which cannot be fully represented in SBML Level 3 Version 1 core
- Ub [cytosol] [cytosol]: symbol species_113595; Reactome R-HSA-113595; Reactome R-MMU-113595; Reactome R-RNO-113595; Reactome R-CFA-113595; Reactome R-BTA-113595; Reactome R-SSC-113595; Reactome R-DRE-113595; Reactome R-XTR-113595. Derived from a Reactome DefinedSet. This is a list of alternative entities, any of which can perform the given function
- ITCH [cytosol] [cytosol]: symbol species_975995; Reactome R-HSA-975995; Reactome R-MMU-975995; Reactome R-RNO-975995; Reactome R-CFA-975995; Reactome R-BTA-975995; Reactome R-SSC-975995; Reactome R-DRE-975995; Reactome R-XTR-975995. Derived from a Reactome EntityWithAccessionedSequence. This is a protein
- DNER:NOTCH1:DTX [plasma membrane] [plasma membrane]: symbol species_1911551; Reactome R-HSA-1911551. Derived from a Reactome Complex. Here is Reactomes nested structure for this complex: (Q86Y01, 2xP46531, Q8NFT8, Q9Y2E6, Q86UW9). Reactome uses a nested structure for complexes, which cannot be fully represented in SBML Level 3 Version 1 core
- DLL/JAG:NOTCH1 [plasma membrane] [plasma membrane]: symbol species_157655; Reactome R-HSA-157655. Derived from a Reactome DefinedSet. This is a list of alternative entities, any of which can perform the given function
- NICD1:DTX [cytosol] [cytosol]: symbol species_1911468; Reactome R-HSA-1911468. Derived from a Reactome Complex. Here is Reactomes nested structure for this complex: (Q86Y01, P46531, Q9Y2E6, Q86UW9). Reactome uses a nested structure for complexes, which cannot be fully represented in SBML Level 3 Version 1 core
- HEY Genes [nucleoplasm] [nucleoplasm]: symbol species_4396360; Reactome R-HSA-4396360. Derived from a Reactome DefinedSet. This is a list of alternative entities, any of which can perform the given function
- ATP [nucleoplasm] [nucleoplasm]: symbol species_29358; CHEBI:30616; Reactome R-ALL-29358. Derived from a Reactome SimpleEntity. This is a small compound
- NICD1 [cytosol] [cytosol]: symbol species_157634; Reactome R-HSA-157634. Derived from a Reactome EntityWithAccessionedSequence. This is a protein
- NOTCH1 Coactivator Complex:HES1 Gene [nucleoplasm] [nucleoplasm]: symbol species_4396364; Reactome R-HSA-4396364. Derived from a Reactome Complex. Here is Reactomes nested structure for this complex: (Q92831, Q06330, Q92585, Q09472, Q92830, P46531, Q8IZL2, Q13573, ENSG00000114315, Q13495, Q92793, Q96JK9). Reactome uses a nested structure for complexes, which cannot be fully represented in SBML Level 3 Version 1 core
- FBXW7:SKP1:CUL1:RBX1 [nucleoplasm] [nucleoplasm]: symbol species_1604469; Reactome R-HSA-1604469. Derived from a Reactome Complex. Here is Reactomes nested structure for this complex: (Q13616, Q969H0, P62877, P63208, Q969H0). Reactome uses a nested structure for complexes, which cannot be fully represented in SBML Level 3 Version 1 core
- CDK8:CCNC [nucleoplasm] [nucleoplasm]: symbol species_1604465; Reactome R-HSA-1604465; Reactome R-MMU-1604465; Reactome R-RNO-1604465; Reactome R-CFA-1604465; Reactome R-BTA-1604465; Reactome R-SSC-1604465; Reactome R-DME-1604465; Reactome R-CEL-1604465. Derived from a Reactome Complex. Here is Reactomes nested structure for this complex: (P24863, P49336). Reactome uses a nested structure for complexes, which cannot be fully represented in SBML Level 3 Version 1 core
- NOTCH1/Fringe-modified NOTCH1 [plasma membrane] [plasma membrane]: symbol species_1911555; Reactome R-HSA-1911555. Derived from a Reactome DefinedSet. This is a list of alternative entities, any of which can perform the given function
- HEY [nucleoplasm] [nucleoplasm]: symbol species_1911450; Reactome R-HSA-1911450. Derived from a Reactome DefinedSet. This is a list of alternative entities, any of which can perform the given function
- Ub-NOTCH1:DTX:ARRB [plasma membrane] [plasma membrane]: symbol species_1911542; Reactome R-HSA-1911542. Derived from a Reactome Complex. Here is Reactomes nested structure for this complex: (3xP0CG47, Q86Y01, P62979, 9xP0CG48, P62987, P49407, P32121, 2xP46531, Q9Y2E6, Q86UW9). Reactome uses a nested structure for complexes, which cannot be fully represented in SBML Level 3 Version 1 core
- CNTN1 [plasma membrane] [plasma membrane]: symbol species_373622; Reactome R-HSA-373622. Derived from a Reactome EntityWithAccessionedSequence. This is a protein
- NOTCH1:DLK1 [plasma membrane] [plasma membrane]: symbol species_1911561; Reactome R-HSA-1911561. Derived from a Reactome Complex. Here is Reactomes nested structure for this complex: (2xP46531, P80370). Reactome uses a nested structure for complexes, which cannot be fully represented in SBML Level 3 Version 1 core
- HIF1A [nucleoplasm] [nucleoplasm]: symbol species_1234135; Reactome R-HSA-1234135; Reactome R-MMU-1234135; Reactome R-RNO-1234135; Reactome R-CFA-1234135; Reactome R-BTA-1234135; Reactome R-SSC-1234135; Reactome R-DRE-1234135; Reactome R-XTR-1234135. Derived from a Reactome EntityWithAccessionedSequence. This is a protein
- gamma-secretase complex [plasma membrane] [plasma membrane]: symbol species_157343; Reactome R-HSA-157343; Reactome R-MMU-157343; Reactome R-RNO-157343; Reactome R-CFA-157343; Reactome R-BTA-157343; Reactome R-SSC-157343; Reactome R-DRE-157343; Reactome R-XTR-157343. Derived from a Reactome Complex. Here is Reactomes nested structure for this complex: (Q92542, Q8WW43, Q96BI3, Q9NZ42, 2xP49768, 2xP49810). Reactome uses a nested structure for complexes, which cannot be fully represented in SBML Level 3 Version 1 core
- TLE [nucleoplasm] [nucleoplasm]: symbol species_212370; Reactome R-HSA-212370. Derived from a Reactome DefinedSet. This is a list of alternative entities, any of which can perform the given function
- DLL4 [plasma membrane] [plasma membrane]: symbol species_158437; Reactome R-HSA-158437; Reactome R-MMU-158437; Reactome R-RNO-158437; Reactome R-CFA-158437; Reactome R-BTA-158437; Reactome R-SSC-158437; Reactome R-DRE-158437; Reactome R-GGA-158437. Derived from a Reactome EntityWithAccessionedSequence. This is a protein
- NCOR:HDAC:TBL1 [nucleoplasm] [nucleoplasm]: symbol species_1911465; Reactome R-HSA-1911465. Derived from a Reactome Complex. Here is Reactomes nested structure for this complex: (Q9UBN7, O60907, Q9Y618, Q92769, Q969S8, O15379, Q13547, Q8WUI4, Q9BY41, Q9UQL6, P56524, O75376, Q96DB2, Q9BZK7, Q9UKV0). Reactome uses a nested structure for complexes, which cannot be fully represented in SBML Level 3 Version 1 core
- HES1 gene [nucleoplasm] [nucleoplasm]: symbol species_2197548; Reactome R-HSA-2197548. Derived from a Reactome EntityWithAccessionedSequence. This is a protein
- Ub-DTX:ITCH [cytosol] [cytosol]: symbol species_1911536; Reactome R-HSA-1911536; Reactome R-MMU-1911536; Reactome R-RNO-1911536; Reactome R-CFA-1911536; Reactome R-BTA-1911536; Reactome R-SSC-1911536; Reactome R-DRE-1911536; Reactome R-XTR-1911536. Derived from a Reactome Complex. Here is Reactomes nested structure for this complex: (3xP0CG47, Q86Y01, P62979, 9xP0CG48, Q96J02, P62987, Q9Y2E6, Q86UW9). Reactome uses a nested structure for complexes, which cannot be fully represented in SBML Level 3 Version 1 core
- DTX:ITCH [cytosol] [cytosol]: symbol species_1604453; Reactome R-HSA-1604453; Reactome R-MMU-1604453; Reactome R-RNO-1604453; Reactome R-CFA-1604453; Reactome R-BTA-1604453; Reactome R-SSC-1604453; Reactome R-DRE-1604453; Reactome R-XTR-1604453. Derived from a Reactome Complex. Here is Reactomes nested structure for this complex: (Q86Y01, Q96J02, Q9Y2E6, Q86UW9). Reactome uses a nested structure for complexes, which cannot be fully represented in SBML Level 3 Version 1 core

Reactions
1. NOTCH1 stimulates HEY transcription: HEY Genes [nucleoplasm] [nucleoplasm] => HEY [nucleoplasm] [nucleoplasm]
   stimulator: NOTCH1 Coactivator Complex:HEY Genes [nucleoplasm] [nucleoplasm]
   Reactome R-HSA-1980065, PMID 15107403, PMID 11044625, PMID 10964718, PMID 20972443
   RBPJ binding sites in the promoters of HEY1, HEY2 and HEYL genes are conserved between humans and mice (Maier and Gessler 2000), and expression of human NICD1 was directly shown to activate transcription from human HEY2 and HEYL promoters (Arnett et al. 2010). Based on the evolutionary conservation of RBPJ sites and the existing findings from human and mouse studies, NOTCH1 is expected to directly stimulate transcription of HEY1, HEY2 and HEYL (Fischer et al. 2004, Leimeister et al. 2000).
2. Cleavage of CNTN1:NOTCH1 complex releases NICD1: CNTN1:NOTCH1:DTX [plasma membrane] [plasma membrane] => NICD1:DTX [cytosol] [cytosol]
   stimulator: gamma-secretase complex [plasma membrane] [plasma membrane]
   Reactome R-HSA-1980109, PMID 14567914
   Binding of NOTCH1 to CNTN1 (contactin-1) is followed by gamma-secretase mediated cleavage of NOTCH1 at the S3 cleavage site and accumulation of NICD1 in the nucleus. Cleavage of NOTCH1 by ADAM10/17 at the S2 cleavage site, which should precede the S3 cleavage by gamma-secretase, has not been studied in the context of NOTCH1 activation by CNTN1. NOTCH activation by CNTN1 is deltex-dependent, but the exact mechanism for action of the NOTCH:DTX complex has not yet been elucidated.